A KEGG ortholog group

## Functional classification
  KEGG Orthology (KO) > Not Included in Pathway or Brite > Unclassified: genetic information processing > Viral proteins

Name of this ortholog: Drexlerviridae HNH endonuclease
KEGG ortholog K27428
